Reaction: H(+) (MNXM1) + oxalate (MNXM291) + L-erythrulose (MNXM59384) = 2,3-dioxo-L-gulonate (MNXM741619) + H2O (WATER)
Mass and charge balanced.
Compounds:
- H(+) (MNXM1; mnx:PROTON), H, charge 1, SMILES [H+]
- oxalate (MNXM291; chebi:30623), C2O4, charge -2, SMILES O=C([O-])C(=O)[O-]
- L-erythrulose (MNXM59384; chebi:27913), C4H8O4, charge 0, SMILES O=C(CO)[C@@H](O)CO
- 2,3-dioxo-L-gulonate (MNXM741619; chebi:57441), C6H7O7, charge -1, SMILES O=C([O-])C(=O)C(=O)[C@H](O)[C@@H](O)CO
- H2O (WATER; mnx:WATER), H2O, charge 0, SMILES [H]O[H]

The same reaction in each source database:
- BiGG: H+ + Oxalate + L-Erythrulose = 2,3-Dioxo-L-gulonate + H2O H2O
- VMH: Water + (4R,5S)-4,5,6-trihydroxy-2,3-dioxohexanoate => h + oxalate(2-) + L-erythrulose

Names: 2,3-dioxo-L-gulonate:hydrogen peroxide oxireductase

Source identifiers: BiGG DOGULNO2, VMH DOGULNO2
MetaNetX MNXR97687
